Network: Salmonella SopE/E2 to NOD-NFKB signaling pathway
KEGG network element N01112, Homo sapiens
Type: Pathogen

Definition
SopE/E2 -> CDC42 -> NOD1 -> RIPK2 -> IKK -> NFKBIA -> NFKB

Steps
Step 1: SopE/E2 (sopE) activates CDC42.
Step 2: CDC42 activates NOD1.
Step 3: NOD1 activates RIPK2.
Step 4: RIPK2 activates IKK (CHUK+IKBKB+IKBKG).
Step 5: IKK acts upstream of NFKBIA.
Step 6: NFKBIA acts upstream of NFKB (NFKB1+RELA).

Perturbants
* K13741 (SopE/E2)  sopE; guanine nucleotide exchange factor SopE

Genes
* CDC42; cell division cycle 42 (GeneID 998)
* NOD1; nucleotide binding oligomerization domain containing 1 (GeneID 10392)
* RIPK2; receptor interacting serine/threonine kinase 2 (GeneID 8767)
* CHUK; component of inhibitor of nuclear factor kappa B kinase complex (GeneID 1147)
* IKBKB; inhibitor of nuclear factor kappa B kinase subunit beta (GeneID 3551)
* IKBKG; inhibitor of nuclear factor kappa B kinase regulatory subunit gamma (GeneID 8517)
* NFKBIA; NFKB inhibitor alpha (GeneID 4792)
* NFKB1; nuclear factor kappa B subunit 1 (GeneID 4790)
* RELA; RELA proto-oncogene, NF-kB subunit (GeneID 5970)

Network maps
* NLR signaling (viruses and bacteria) (nt06139)

Pathways
* Salmonella infection (hsa05132)

Diseases
* Salmonellosis (H00113)

References
* Keestra AM et al. Manipulation of small Rho GTPases is a pathogen-induced process detected by NOD1. Nature 496:233-7 (2013) doi:10.1038/nature12025
* Patel JC and Galan JE. Differential activation and function of Rho GTPases during Salmonella-host cell interactions. J Cell Biol 175:453-63 (2006) doi:10.1083/jcb.200605144
